MNXR165368: fatty-acid synthase system

Reaction: malonyl-CoA (MNXM1106093) + an acyl-[acp domain within a fatty acid synthase] (MNXM743784) = CO2 (MNXM13) + CoA (MNXM727276) + an ultra-long-chain di-unsaturated 3-oxo-fatty-acyl-[acp] (MNXM744066)
Not balanced or not checked.
EC numbers: 2.3.1.85 (fatty-acid synthase system); 2.3.1.86 (fatty-acyl-CoA synthase system)

The same reaction in each source database:
- MetaCyc RXN66-648: an acyl-[acp domain within a fatty acid synthase] + malonyl-CoA + H+ => a 3-oxoacyl-[acp domain within a fatty acid synthase] + CO2 + coenzyme A
